Reaction: 3 Malonyl-CoA + 2-Coumaroyl-CoA <-> 4 Coenzyme A + 3 CO2 + 5,7,2'-Trihydroxyflavanone (SABIO-RK)

Medicago sativa: naringenin-chalcone synthase (EC 2.3.1.74), CHS2 (P30074). Source: Expanding the biosynthetic repertoire of plant type III polyketide synthases by altering starter molecule specificity (PMID 11959984).
  2-Coumaroyl-CoA + Malonyl-CoA => CO2 + Coenzyme A + 5,7,2'-Trihydroxyflavanone; recombinant; pH 7, 25 °C; concentration(2-Coumaroyl-CoA) 5e-07 to 0.00018 M, kcat/Km(2-Coumaroyl-CoA) 1.018e+04 M^-1 s^-1, Km(2-Coumaroyl-CoA) 3.8e-06 M, concentration(Malonyl-CoA) 0.0005 M, kcat 0.03867 s^-1
  Malonyl-CoA + 2-Coumaroyl-CoA => Coenzyme A + CO2 + 5,7,2'-Trihydroxyflavanone